Model depicting the role of CAS/Crk and ERK signaling pathways in mediating cell migration and suppressing apoptosis during invasion of the ECM
Extracellular-Regulated Kinase Activation and Cas/Crk Coupling Regulate Cell Migration and Suppress Apoptosis during Invasion of the Extracellular Matrix. Samuel Y. Cho, et al. J Cell Biol. 2000 Apr 3;149(1):223-236. PMC2175095, F10

Model depicting the role of CAS/Crk and ERK signaling pathways in mediating cell migration and suppressing apoptosis during invasion of the ECM. Interaction of cells with adhesive proteins and growth factors/cytokines present in the ECM facilitate integrin and cytokine receptor activation on the cell surface. This initiates two distinct intracellular signaling pathways that control migration and suppress apoptosis as cells invade the ECM. Pathway One shows that ligation of integrin and cytokine receptors facilitate CAS tyrosine phosphorylation and the coupling of Crk to Cas via its SH2 domain (hatched box). FAK and src represent two potential upstream tyrosine kinases that mediate CAS/Crk coupling in migratory cells. DOCK180 is an effector molecule that specifically binds to the SH3 domain of Crk and regulates Rac activity. The CAS/Crk/DOCK180 protein module serves, in a Rac-dependent manner, as a critical signaling complex required for maintenance of the actin cytoskeleton and cell shape changes necessary for cellular invasion and survival. Additional signaling pathways downstream of Rac that may also operate to support survival during cell invasion are shown. These include inhibition of BAD and caspase 9 by Akt as well as gene transcriptional elements regulated by nicotinamide adenine dinucleotide phosphate (NADPH) burst oxidase and NF-κB. Interestingly, work in this study revealed that Rac activation alone in cells, in the absence of a CAS/Crk complex, is not sufficient to facilitate these cellular responses. Therefore, an additional effector molecule(s) and signaling pathway(s) must be associated with CAS/Crk that works in conjunction with Rac to induce cell migration and suppress apoptosis (black box). Integrin- and cytokine receptor–mediated Ras/ERK activation represents a separate pathway capable of mediating cell migration and suppressing apoptosis during invasion of the ECM. Once ERK is phosphorylated (ERK-P) and activated by MEK, it can directly phosphorylate MLCK (MLCK-P), which phosphorylates MLC (MLC-P). MLC-P can then associate with actin, leading to cell contraction and invasion. Work in this study indicates that ERK-mediated cell invasion, but not survival, requires MLCK activity. Although little is known regarding the specific signals that facilitate ERK-induced survival in migratory cells, recent work by others indicates that ERK activation in cells leads to phosphorylation and inactivation of BAD and its dissociation from Bcl family members. The uncoupling of these proteins increases the ratio of Bcl to Bax, which facilitates protection from apoptosis through mechanisms that are not yet understood. hid is a death-effector gene discovered in Drosophila that induces cell apoptosis by activating caspases. Interestingly, ERK can directly phosphorylate and inactivate hid and protect cells from apoptosis in this system. Although the mammalian homologue of this gene has not been identified, it is possible that a hid-like protein exists in mammalian cells which is inhibited during invasion of the ECM in an ERK-dependent manner. Alternatively, activated ERK is well known to translocate to the nucleus and regulate gene transcription processes important for cell cycle progression, leading to DNA synthesis and cell proliferation.

Text mining of the figure suggests these Drosophila melanogaster genes: Fak, ras, cas, BC1
Text mining of the figure suggests these Mus musculus genes: Arc, ras, Sh3, Bad, Bc1
